thallium(i) acetate (cpd30633) in ModelSEED biochemistry

Formed in:
- thallium(i) acetate [inside] <=> thallium(i) acetate [outside] (rxn39137)